3-ACYLOXYACYL-GROUP-OF-BACTERIAL-TOXIN (cpd21994) in ModelSEED biochemistry

formula C10H15O3R3, charge 0, mass 1103.0; SMILES *CCCC(=O)O[C@H](CCC*)CC(*)=O

Synonyms: a 3-(acyloxy)acyl group of bacterial toxin

MetaCyc 3-ACYLOXYACYL-GROUP-OF-BACTERIAL-TOXIN

Consumed in:
- 3-ACYLOXYACYL-GROUP-OF-BACTERIAL-TOXIN <=> 3-HYDROXYACYL-GROUP-OF-BACTERIAL-TOXIN + Fatty-Acids (rxn17783, EC 3.1.1.77)
- H2O + 3-ACYLOXYACYL-GROUP-OF-BACTERIAL-TOXIN <=> H+ + 3-HYDROXYACYL-GROUP-OF-BACTERIAL-TOXIN + Fatty-Acids (rxn40930, EC 3.1.1.77)